Pathway: heme O biosynthesis
Organism: Francisella tularensis subsp. holarctica (strain OSU18)

Class: Porphyrin-containing compound metabolism

Sub-pathway: heme O from protoheme
Step 1 of 1: Protoheme IX farnesyltransferase, gene cyoE (FTH_0190), UniProt Q0BNW5, EC 2.5.1.141
  heme b + (2E,6E)-farnesyl diphosphate + H2O = Fe(II)-heme o + diphosphate [RHEA:28070]
  Location: Cell inner membrane; Multi-pass membrane protein
  Evidence for the pathway: by sequence model
